mir16b (ZFIN:ZDB-MIRNAG-041228-16)
GO-CAM causal activity model. Organism: Danio rerio.

Annotated activities:
- mir16b has no recorded molecular function [no data found: GO_REF:0000015]
- mir16b acts causally upstream of or within miRNA-mediated post-transcriptional gene silencing [author statement without traceable support: PMID 11679670]
Other statements:
- mir16b has no recorded location [no data found: GO_REF:0000015]